Pathway figure: T Cell Metabolic Fitness in Anti-Tumor Immunity
Paper: T Cell Metabolic Fitness in Anti-Tumor Immunity. Peter J. Siska, et al. Trends Immunol. ;36(4):257-264. PMC4393792, F2
Candidate Homo sapiens genes, from OCR of the figure and alias matching: SIRT1, AHR, HIF1A, BAX, IFNG, GZMB, MCL1

Caption: Proliferating tumor cells deplete critical nutrients such as tryptophan (Trp) or glucose. The increased metabolic activity of tumor cells results in high concentration of metabolites such as lactate or kynurenines (Kyn), which can activate the Aryl Hydrocarbon Receptor (AHR). Both nutrient depletion and metabolite production negatively impact T cell effector function, metabolism, and survival by modulation of the PI3K/Akt/mTOR pathway, AMPK, and SirT1. In addition, immunosuppressive regulatory T cells (Treg) are favored in tumor microenvironment. Kyn, kynurenines; Trp, tryptophan; AHR; Aryl Hydrocarbon Receptor.
